Pathway figure: Cellular Responses to Platinum-Based Anticancer Drugs and UVC: Role of p53 and Implications for Cancer Therapy
Paper: Cellular Responses to Platinum-Based Anticancer Drugs and UVC: Role of p53 and Implications for Cancer Therapy. David Murray, et al. Int J Mol Sci. 2020 Aug;21(16):5766. PMC7461110, F1
Text mining of the figure suggests these Homo sapiens genes: ATR, ATM, BAX, MDM2, TIGAR, GLS2

Caption: A partial schematic of the DNA damage response network illustrating the importance of both the positive and negative regulatory activities of p53 and its downstream target p21 on proteins involved in cytoprotective/antioxidant and cytotoxic/apoptotic pathways. The arrows indicate stimulation, and the T-shaped lines indicate inhibition; the black lines/text refer to responses seen following exposure of cells to moderate concentrations/doses of DNA-damaging agents typical of those where the progressive loss of colony-forming ability is seen; and the red lines/text refer to responses to high/supralethal exposures. The green arrow represents the strategy discussed in whereby pharmacological inhibitors of antiapoptotic proteins such as BCL-2 and BCL-XL might be clinically useful for transitioning chemotherapy-induced dormant cancer cells (which have the potential to cause tumour recurrence/metastasis via the generation of para-diploid cancer stem cell (CSC)-like tumour repopulating cells) into an apoptotic cell-death pathway from which they will not return. TCS, therapy-induced cell senescence; PGCC, polyploid giant cancer cell. The protein abbreviations are provided in the abbreviation list.
